CCR2: innate immunity interactions
Curated in InnateDB. Organism: Homo sapiens.

CCL26 interacts with CCR2 (physical association; CCL26 dna). competition binding, precursor B cell, PMID 12689946
CCL7 interacts with CCR2 (physical association). competition binding, kidney cell line, PMID 8530354; competition binding, kidney cell line, PMID 7759884; competition binding, kidney cell line, PMID 9115216; biochemical, PMID 9312096; experimental interaction detection, PMID 8530354; biochemical, PMID 9336350; biochemical, PMID 9195948
CCR2 interacts with CCL11 (physical association). competition binding, monocyte, peripheral blood, PMID 11264152
CCR2 interacts with CCL16 (physical association). fluorescence technology, PMID 11470772; biochemical, PMID 11470772; competition binding, PMID 11470772; unspecified method, PMID 11470772
CCR2 interacts with CCL2 (physical association; CCL2 dna). competition binding, epithelial cell, kidney cell line, PMID 7759884; competition binding, kidney cell line, PMID 15629146; competition binding, kidney cell line, PMID 11310855; competition binding, fibroblast, lung, PMID 9837883; competition binding, kidney cell line, PMID 9287323; competition binding, kidney cell line, PMID 8530354; competition binding, kidney cell line, PMID 9115216; biochemical, PMID 11470772; biochemical, PMID 9312096; experimental interaction detection, PMID 10488147; experimental interaction detection, PMID 9169459; experimental interaction detection, PMID 8530354; biochemical, PMID 10770925; biochemical, PMID 9115216; biochemical, PMID 9336350
CCR2 interacts with CCR5 (physical association). coimmunoprecipitation, kidney cell line, PMID 11350939; bioluminescence resonance energy transfer, epithelial cell, embryonic kidney cell line, PMID 19758998; bioluminescence resonance energy transfer, epithelial cell, embryonic kidney cell line, PMID 16467191
CCR2 interacts with CXCR4 (physical association). bioluminescence resonance energy transfer, epithelial cell, embryonic kidney cell line, PMID 19758998
CCR2 interacts with DEFB103B (physical association). fluorescence-activated cell sorting, epithelial cell, embryonic kidney cell line, PMID 20483750
CCR2 interacts with DEFB106A (physical association). nuclear magnetic resonance, PMID 23938203
CCR2 interacts with DEFB4A (physical association). fluorescence-activated cell sorting, epithelial cell, embryonic kidney cell line, PMID 20483750
CCR2 interacts with Defb14 (physical association). fluorescence-activated cell sorting, epithelial cell, embryonic kidney cell line, PMID 20483750
CCR2 interacts with Defb4 (physical association). fluorescence-activated cell sorting, epithelial cell, embryonic kidney cell line, PMID 20483750
CCR2 interacts with STAT3 (physical association). coimmunoprecipitation, kidney cell line, PMID 11350939
CCR2 physically associates with CCR2 (physical association). coimmunoprecipitation, kidney cell line, PMID 11350939; bioluminescence resonance energy transfer, epithelial cell, embryonic kidney cell line, PMID 19758998
CCR2 physically interacts with CCL2 (physical interaction; CCL2 dna). competition binding, fibroblast, lung, PMID 10529171
CCR2 physically interacts with CCL8 (physical interaction). competition binding, kidney cell line, PMID 9115216
GATA3 interacts with CCR2 (physical association; CCR2 dna). chromatin immunoprecipitation assay, T-helper 1 cell, peripheral blood, PMID 23232398
PIK3R1 interacts with CCR2 (physical association). coimmunoprecipitation, kidney cell line, PMID 11350939
TBX21 interacts with CCR2 (physical association; CCR2 dna). chromatin immunoprecipitation assay, T-helper 1 cell, peripheral blood, PMID 23232398